Organism: Homo sapiens

Regulation collected from pathway and interaction resources:
FOXP3 (Forkhead box protein P3) regulates transcription of [this gene product] [HTRIdb; PMID 20554955]
Binding partners, no direction known: DYRK1A [HINT, IntAct; PMID 33961781, 35914814, 36950384]; NCK2 [HuRI, IntAct; PMID 25416956, 32296183]; YWHAG [HINT, IntAct, SPIKE; PMID 33961781, 35271311, 36931259, 20936779, 25416956]; YWHAZ [HINT, SPIKE; PMID 33961781, 35271311, 36931259, 20936779]

Intercellular roles and location: intracellular

Target: FAM53C
Identifier: Q9NYF3
Protein name: Protein FAM53C